Regulator: POLR2M (RNA polymerase II subunit M)
Species: Homo sapiens
Database: CollecTRI2
Regulator class: candidate transcription cofactor
Content: signed links from curated resources and from text mining of abstracts (ExTRI2); counts in brackets are statements of an increase or a decrease

Repressed targets (3):
- CDKN1A (cyclin dependent kinase inhibitor 1A): ExTRI2; PMID 32381628
- CCND1 (cyclin D1): ExTRI2; PMID 32381628
- MIR139 (microRNA 139): ExTRI2; PMID 34741119
